Regulator: Protocadherin_beta
Type: protein family
Organism: Homo sapiens
Identifier: SIGNOR-PF102
Members: PCDHB18P, PCDHB16, PCDHB8, PCDHB10, PCDHB9, PCDHB7, PCDHB6, PCDHB5, PCDHB4, PCDHB3, PCDHB2, PCDHB15, PCDHB14, PCDHB13, PCDHB12, PCDHB11, PCDHB1

Targets:
Protocadherin_beta (protein family) up-regulates the activity of ITGB1 by binding. PMID 16697637